bromfenvinphos
Mus musculus, Comparative Toxicogenomics Database, MeSH C014369

Bromfenvinphos results in increased activity of protein:
- Ggt1 (PMID 8106090)

Interactions in context:
- [bromfenvinphos co-treated with Methoxychlor] results in increased activity of GGT1 protein (PMID 8106090)
